Reaction: 1,2-Diacyl-sn-glycerol(16:0/16:1(9Z)) + Phosphatidylethanolamine(20:5(5Z,8Z,11Z,14Z,17Z)/16:1(9Z)) = 1-20:5(5Z,8Z,11Z,14Z,17Z)-2-lysophosphatidylethanolamine + Triacylglycerol (16:0/16:1(9Z)/16:1(9Z))
Not balanced or not checked.
Compounds:
- 1,2-Diacyl-sn-glycerol(16:0/16:1(9Z)) (MNXM1091511; biggM:12dgr1601619Z)
- Phosphatidylethanolamine(20:5(5Z,8Z,11Z,14Z,17Z)/16:1(9Z)) (MNXM1093901; biggM:pe205n31619Z)
- 1-20:5(5Z,8Z,11Z,14Z,17Z)-2-lysophosphatidylethanolamine (MNXM1091657; biggM:1agpe205)
- Triacylglycerol (16:0/16:1(9Z)/16:1(9Z)) (MNXM1094177; biggM:tag1601619Z1619Z)

The same reaction in each source database:
- BiGG: 1-20:5(5Z,8Z,11Z,14Z,17Z)-2-lysophosphatidylethanolamine + Triacylglycerol (16:0/16:1(9Z)/16:1(9Z)) = 1,2-Diacyl-sn-glycerol(16:0/16:1(9Z)) + Phosphatidylethanolamine(20:5(5Z,8Z,11Z,14Z,17Z)/16:1(9Z))

Names: Phospholipid: diacylglycerol acyltransferase (16:0/16:1(9Z)/16:1(9Z))

Source identifiers: BiGG PLDAGAT_PALM_HDE_HDE_PE_14_c
MetaNetX MNXR162008
